Regulon: BLA_0357 regulon
Species: Bifidobacterium longum NCC2705
Database: RegPrecise 3
Biological process: Galactooligosaccharide utilization
Regulator family: ROK
Regulator locus tag: BL1574
Regulog: BLA_0357 - Bifidobacteriaceae
Regulator type: Transcription factor
Size: 2 genes in 1 operons
Method: comparative genomics reconstruction; positions are relative to the first gene's start codon

Regulated operons:
- BLA_0357-glgX. Sites: TTTTTTAAAGTAAGTTTTCAAAA at -182 (score 6.3); TTCTAGAAAGTTGGTTTAAAAAA at -140 (score 5.5). Genes: BLA_0357 (BL1574): Transcriptional regulator, ROK family; glgX (BL1573): Glycogen debranching enzyme (EC 3.2.1.-).
